MNXR169132: reaction in the MetaNetX namespace

Reaction: a globoside Gb3Cer + N-acetyl-beta-D-galactosamine = a globoside Gb4Cer + H2O
Mass and charge balanced.

The same reaction in each source database:
- Rhea 48040: a globoside Gb4Cer + H2O = a globoside Gb3Cer + N-acetyl-beta-D-galactosamine
